Sinigrin (SG) in cAMP signaling pathway
Sinigrin Enhanced Antiasthmatic Effects of Beta Adrenergic Receptors Agonists by Regulating cAMP-Mediated Pathways. Simeng Chu, et al. Front Pharmacol. 2020;11:723. PMC7251054, F5

Regulation of sinigrin (SG) in cAMP signaling pathway. After stimulation with β-agonists, beta-agonist-mediated pathways are activated. Inhibition of phosphodiesterase 4 (PDE4) by SG leads to an elevation in cAMP levels, activating protein kinase A (PKA). PKA mediates a complex processes leading to an impaired ability to promote the phosphorylation of myosin light chain (MLC), leading to the relaxation of airway smooth muscle (ASM).

Candidate Homo sapiens genes, from OCR of the figure and alias matching: ADCY2, ADCY3, ADCY5, ADCY6, ADCY8, ADCY9, ADCY10, ADCY4, ADCY1, ADCY7, PDE4A, PDE4D, PDE4B, PDE4C, CAMP, MFAP1, PRKACG, PRKAR1A, PRKAR2A, PRKAR2B, PRKACA, PRKACB, PRKAR1B, MLC1
